Pathway figure: Participation of DNA repair in the response to 5-fluorouracil
Paper: Participation of DNA repair in the response to 5-fluorouracil. Michael D. Wyatt, et al. Cell Mol Life Sci. ;66(5):788-799. PMC2649968, F4
Candidate Homo sapiens genes, from OCR of the figure and alias matching: MSH2, MSH6, SMUG1, MLH1, PMS2, ATR

Caption: 5-FU:A pairs that arise upon incorporation of FdUTP into the genome during DNA synthesis are recognized and processed by the BER pathway (left; see text and for details). 5-FU:G pairs, however, are recognized by the MMR MutSa complex comprised of MSH2:MHS6 (right). Subsequently, the MutLα heterdimer made up of MLH1:PMS2 associates and either initiates a repair response or triggers apoptotic signaling through ATR/CHK1 activation. A burning question that remains though is “how do 5-FU:G mispairs arise in chromosomal DNA?” See text for further details.
